MNXR97669: DCTP transport via ATP antiport

Reaction: dCTP (MNXM360) [side 1] + ATP (MNXM3) [side 2] = dCTP (MNXM360) [side 2] + ATP (MNXM3) [side 1]
Mass and charge balanced. Transport between compartments.
Compounds:
- dCTP (MNXM360; chebi:61481), C9H12N3O13P3, charge -4, SMILES NC1=NC(=O)N([C@H]2C[C@H](O)[C@@H](COP(=O)([O-])OP(=O)([O-])OP(=O)([O-])[O-])O2)C=C1
- ATP (MNXM3; chebi:30616), C10H12N5O13P3, charge -4, SMILES NC1=NC=NC2=C1N=CN2[C@@H]1O[C@H](COP(=O)([O-])OP(=O)([O-])OP(=O)([O-])[O-])[C@@H](O)[C@H]1O

The same reaction in each source database:
- BiGG DNDPt56m (DCTP transport via ATP antiport): ATP C10H12N5O13P3 [cytosol] + DCTP C9H12N3O13P3 [mitochondrion] = DCTP C9H12N3O13P3 [cytosol] + ATP C10H12N5O13P3 [mitochondrion]
- VMH DNDPt56m: ATP [mitochondrion] + dCTP [cytosol] => ATP [cytosol] + dCTP [mitochondrion]
